EC 3.5.3.2: guanidinoacetase

Other names: glycocyaminase
Class: Hydrolases (EC 3.-.-.-) > Acting on carbon-nitrogen bonds, other than peptide bonds (EC 3.5.-.-) > In linear amidines (EC 3.5.3.-)
Reaction catalysed:
- guanidinoacetate + H2O = urea + glycine
Rhea reactions: guanidinoacetate + H2O = urea + glycine (RHEA:23268)
